Quinine
Mus musculus, Comparative Toxicogenomics Database, MeSH D011803

Interactions in context:
- SOA gene polymorphism affects the susceptibility to Quinine (PMID 9402622)
- Quinine inhibits the reaction [TNF protein results in increased transport of Potassium] (PMID 10783394)

Effects on cell and tissue processes:
- Quinine inhibits the reaction [[TNF protein co-treated with Dactinomycin] results in increased positive regulation of apoptotic process], in Hepatocytes, Cell Line (PMID 10783394)
- Quinine inhibits the reaction [TNF protein results in increased positive regulation of potassium ion transmembrane transport], in Hepatocytes, Cell Line (PMID 10783394)
